Pathway figure: EP4 signaling in keratinocytes
Paper: The role of the EP receptors for prostaglandin E2 in skin and skin cancer. J. E. Rundhaug, et al. Cancer Metastasis Rev. 2011 Dec;30(3-4):465-480. PMC3236828, F4

Caption: EP4 signaling in keratinocytes. Similar to the EP2 receptor, ligand activation of EP4 also leads to activation of adenylate cyclase (AC) with subsequent formation of cAMP and activation of the transcription factor CREB, although the extent of cAMP formation is significantly less than that resulting from EP2 activation. Although the mechanisms are not understood, activation of the EP4 receptor causes activation of the PI3K and AKT pathway. Thus, the biological outcomes of EP2 vs. EP4 activation are somewhat different, although both contribute to the development of skin cancer
